Pathway figure: Proteomic approaches for profiling negative fertility markers in inferior boar spermatozoa
Paper: Proteomic approaches for profiling negative fertility markers in inferior boar spermatozoa. Woo-Sung Kwon, et al. Sci Rep. 2015;5:13821. PMC4562270, F4
Possible Homo sapiens genes, matched automatically to the figure's text: AGT, CEBPA, AVPR2, TGFB1, AVP, SOD2, GPX4, HSP90AA1, VCAM1, MAPK3, HSPD1, MAPK1, HADHA, IFNG, MECP2, STAT2, PTGS2, MYC, IL1B, HSPA9, RELA, UQCRC1, SCP2, BCL2, ACTB, GAPDH, TUBA1B, GSTM3, RAB2A, STAT3, IL6, SDHA, CYCS, BST2, APP, MAPK8, CASP3, AKT1, ACTN1, GP2, ACR, TNF, GSK3B, INS, TP53, BAX, E2F1, CASP7, PDHB, SP1, EMB, GYPC, ACRBP

Caption: The schematic was established using Pathway Studio 9.0 following a database search in PubMed. The red-highlighted protein was highly expressed in large litter size spermatozoa, while the blue-highlighted proteins were highly expressed in small litter size spermatozoa.
